Pathway figure: Molecular Basis and Clinical Consequences of Chronic Inflammation in Prostatic Diseases: Prostatitis, Benign Prostatic Hyperplasia, and Prostate Cancer
Paper: The Molecular Basis and Clinical Consequences of Chronic Inflammation in Prostatic Diseases: Prostatitis, Benign Prostatic Hyperplasia, and Prostate Cancer. Saheed Oluwasina Oseni, et al. Cancers (Basel). 2023 Jun;15(12). PMC10296711, F10
Automatic matches of the figure's words to Homo sapiens gene names (unchecked): TLR1, TLR2, TLR4, TLR6, TLR3, MYD88, TLR8, TLR7, TLR9, TLR10, IRAK2, IRAK4, IRAK3, IRAK1, TRAF6, TBK1, KLK3, AR, MYC, MYCN, SOX2, AURKA, IRF3, IRF7, EZH2, CD47

Caption: Diagrammatic illustration showing the possible crosstalk between genes in the TLR/IRAK/NF-κB signaling pathway and PCa-associated oncogenes/tumor suppressors
